# Methiodal sodium (INN)
KEGG drug D09213
Also called: Iodomethanesulfonic acid sodium

## Properties
* Formula: CH2IO3S. Na
* Exact mass: 243.8667
* Mol weight: 243.99

## Efficacy
* Diagnostic aid (radiopaque medium)

## Interactions
* DDI search

## Classification
* Anatomical Therapeutic Chemical (ATC) classification > V VARIOUS > V08 CONTRAST MEDIA > V08A X-RAY CONTRAST MEDIA, IODINATED > V08AA Watersoluble, nephrotropic, high osmolar X-ray contrast media > V08AA09 Methiodal

## Comment
* ATC code: V08AA09

## Cross-references
* CAS: 126-31-8
* PubChem: 96025893
* LigandBox: D09213
* NIKKAJI: J5.385F
